Mechanism of canonical Wnt pathway
Wnt/β-catenin mediated signaling pathways in cancer: recent advances, and applications in cancer therapy. Xiuzhu Wu, et al. Mol Cancer. 2025;24(NA). PMC12150590, F1

The mechanism of canonical Wnt pathway. The Wnt/β-catenin signaling pathway plays a crucial role in normal physiological conditions, both in the presence and absence of the Wnt signal. In the absence of an extracellular canonical Wnt signal (Wnt off), the intracellular protein dishevelled (Dvl) remains inactive. Consequently, the β-catenin “destruction complex”, comprising APC, CK1α, GSK3β, and Axin, facilitates the phosphorylation of β-catenin. This phosphorylated β-catenin is then ubiquitinated and degraded through the action of the E3-ubiquitin ligase β-TRCP. In the nucleus, the transcription factors TCF/LEF function as transcriptional repressors of downstream genes by binding to Groucho/TLE. Conversely, when the canonical Wnt signal is present (Wnt on), it is recognized by the frizzled (Fzd) receptor and its co-receptor LRP5/6, forming a ternary complex. The intracellular domain of Fzd subsequently recruits Dvl, which promotes the phosphorylation of LRP6 and facilitates the recruitment and inhibition of Axin and GSK3β. As a result, the β-catenin “destruction complex” failes to form, allowing β-catenin to accumulate and translocate to the nucleus. In the nucleus, β-catenin competes Groucho/TLE for binding to TCF/LEF, thereby initiating the transcription of downstream target genes

Candidate Homo sapiens genes, from OCR of the figure and alias matching: LRP5, LRP6, CTNNB1, GSK3B, APC
